MNXR183734: tetrahydrofolate-dependent 3- O-methylgallate O-demethylase

Reaction: a tetrahydrofolate (MNXM13027) + 3-O-methylgallate (MNXM2329) = 3,4,5-trihydroxybenzoate (MNXM670)
Not balanced or not checked.
Compounds:
- a tetrahydrofolate (MNXM13027; metacycM:THF-GLU-N), C19H21N7O5*, charge -1, SMILES [*]C(=O)CC[C@H](NC(=O)C1=CC=C(NC[C@H]2CNC3=C(N2)C(=O)NC(N)=N3)C=C1)C(=O)[O-]
- 3-O-methylgallate (MNXM2329; chebi:19950), C8H7O5, charge -1, SMILES COC1=CC(C(=O)[O-])=CC(O)=C1O
- 3,4,5-trihydroxybenzoate (MNXM670; chebi:16918), C7H5O5, charge -1, SMILES O=C([O-])C1=CC(O)=C(O)C(O)=C1
EC numbers: 2.1.1.341 (vanillate/3-O-methylgallate O-demethylase)

The same reaction in each source database:
- ModelSEED rxn40901 (tetrahydrofolate-dependent 3- O-methylgallate O-demethylase): 3-O-Methylgallate + THF-GLU-N = Gallate
